Organism: Homo sapiens
Category: Drug Action

Compounds and other labels in the diagram
Atomoxetine

Pathway: Atomoxetine Drug Metabolism Action Pathway (SMP0142749, PW144417)